Organism: not recorded
Cofactors: NAD
EC: 4.2.1.46

Reactions catalysed
dTDP-D-glucose <=> 4,6-Dideoxy-4-oxo-dTDP-D-glucose + Water

Enzyme or complex: dTDP-glucose 4,6-dehydratase (strE, UniProt B1W376)